Reaction: Ferricytochrome c + Polyvinyl alcohol = Ferrocytochrome c + Oxidized polyvinyl alcohol
Not balanced or not checked.

The same reaction in each source database:
- KEGG: Polyvinyl alcohol + Ferricytochrome c <=> Oxidized polyvinyl alcohol + Ferrocytochrome c + H+

Names: polyvinyl-alcohol:(acceptor) oxidoreductase; polyvinyl alcohol dehydrogenase (cytochrome)
EC numbers: 1.1.2.6 (polyvinyl alcohol dehydrogenase (cytochrome))
Source identifiers: KEGG R03136
MetaNetX MNXR139175
